# flagellar biosynthesis protein
KEGG ortholog K04061
Symbol: flhB2

[Functional classification]
- KEGG Orthology (KO) > Brite Hierarchies > Protein families: signaling and cellular processes > Secretion system
- Secretion system > Type III secretion system > Flagellar export apparatus

[Genes in model organisms]
- Bacillus subtilis subsp. subtilis 168: ylqH
- Pseudomonas aeruginosa PAO1: PA1473

[Cross-references]
- COG: COG2257
